Compound: 3-Hydroxypimeloyl-CoA
KEGG compound C06714
Also called: 3-Hydroxypimelyl-CoA

[Properties]
  Formula: C28H46N7O20P3S
  Exact mass: 925.1731
  Mol weight: 925.69

[Reactions]
  3-Hydroxypimeloyl-CoA + NAD+ <=> 3-Oxopimeloyl-CoA + NADH + H+ (R05305, EC 1.1.1.259, 1.1.1.35)
  2-Hydroxy-6-oxocyclohexane-1-carbonyl-CoA + H2O <=> 3-Hydroxypimeloyl-CoA (R05593, EC 3.7.1.21)
  6-Oxocyclohex-1-ene-1-carbonyl-CoA + 2 H2O <=> 3-Hydroxypimeloyl-CoA (R05594, EC 3.7.1.21)
  6-Carboxyhex-2-enoyl-CoA + H2O <=> 3-Hydroxypimeloyl-CoA (R05601, EC 4.2.1.-)

[Pathways]
  Benzoate degradation (map00362)
  Metabolic pathways (map01100)
  Microbial metabolism in diverse environments (map01120)
  Degradation of aromatic compounds (map01220)

[Modules]
  Benzoyl-CoA degradation, benzoyl-CoA => 3-hydroxypimeloyl-CoA (M00541)

[Classification]
  Lipids > FA  Fatty acyls > FA07 Fatty esters > FA0705 Fatty acyl CoAs

[Cross-references]
  PubChem: 8938
  ChEBI: 15485 184436
  LIPIDMAPS: LMFA07050224
  J-GLOBAL: J2.763.604G
